MFN1
Organism: Homo sapiens

Complexes listed under this subunit:
1. MFN1 x2 [PDB; PDB:5gom, PDB:5yew]